Chlordecone alcohol
KEGG compound C02817

[Properties]
  Formula: C10H2Cl10O
  Exact mass: 487.6991
  Mol weight: 492.6523

[Reactions]
  Chlordecone alcohol + NADP+ <=> Chlordecone + NADPH + H+ (R03716, EC 1.1.1.225)

[Cross-references]
  PubChem: 5767
  ChEBI: 17184
  NIKKAJI: J542.309K
